A KEGG reference pathway (all organisms) (part 2 of 4)

Reaction sequence 10
3. Adenosyl cobyrinate hexaamide => Adenosyl cobinamide. Reaction R07302: ATP + Adenosyl cobyrinate hexaamide + (R)-1-Aminopropan-2-ol <=> ADP + Orthophosphate + Adenosyl cobinamide [EC 6.3.1.10]. Catalysed by cobalamin biosynthesis protein CobC (cobC1, cobC, K02225); adenosylcobinamide-phosphate synthase (cbiB, cobD, K02227).
4. Adenosyl cobinamide => Adenosyl cobinamide phosphate. Reaction R05221: Adenosyl cobinamide + ATP <=> Adenosyl cobinamide phosphate + ADP [EC 2.7.1.156]. Catalysed by adenosylcobinamide kinase / adenosylcobinamide-phosphate guanylyltransferase (cobP, cobU, K02231). Alternatively: Reaction R06558: Adenosyl cobinamide + GTP <=> Adenosyl cobinamide phosphate + GDP [EC 2.7.1.156]. Catalysed by adenosylcobinamide kinase / adenosylcobinamide-phosphate guanylyltransferase (cobP, cobU, K02231).
  Alternative to steps 3-4: Adenosyl cobyrinate hexaamide => Adenosyl cobinamide phosphate. Reaction R06529: Adenosyl cobyrinate hexaamide + D-1-Aminopropan-2-ol O-phosphate + ATP <=> Adenosyl cobinamide phosphate + ADP + Orthophosphate [EC 6.3.1.10]. Catalysed by cobalamin biosynthesis protein CobC (cobC1, cobC, K02225); adenosylcobinamide-phosphate synthase (cbiB, cobD, K02227).
5. Adenosyl cobinamide phosphate => Adenosine-GDP-cobinamide. Reaction R05222: Adenosyl cobinamide phosphate + GTP <=> Adenosine-GDP-cobinamide + Diphosphate [EC 2.7.7.62]. Catalysed by adenosylcobinamide kinase / adenosylcobinamide-phosphate guanylyltransferase (cobP, cobU, K02231).
6. New starting compound: Dimethylbenzimidazole => N1-(5-Phospho-alpha-D-ribosyl)-5,6-dimethylbenzimidazole. Reaction R04148: Nicotinate D-ribonucleotide + Dimethylbenzimidazole <=> Nicotinate + N1-(5-Phospho-alpha-D-ribosyl)-5,6-dimethylbenzimidazole + H+ [EC 2.4.2.21]. Catalysed by nicotinate-nucleotide--dimethylbenzimidazole phosphoribosyltransferase (cobU, cobT, K00768).
7. N1-(5-Phospho-alpha-D-ribosyl)-5,6-dimethylbenzimidazole => alpha-Ribazole. Reaction R04594: N1-(5-Phospho-alpha-D-ribosyl)-5,6-dimethylbenzimidazole + H2O <=> alpha-Ribazole + Orthophosphate [EC 3.1.3.73]. Catalysed by alpha-ribazole phosphatase (cobC, phpB, K02226); ribonuclease H / adenosylcobalamin/alpha-ribazole phosphatase (rhnA-cobC, K22316).
8. Adenosine-GDP-cobinamide + alpha-Ribazole => Cobamide coenzyme. Reaction R05223: Cobamide coenzyme + GMP <=> Adenosine-GDP-cobinamide + alpha-Ribazole [EC 2.7.8.26]. Catalysed by adenosylcobinamide-GDP ribazoletransferase (cobS, cobV, K02233).

Reaction sequence 11
1. L-Glutamyl-tRNA(Glu) => (S)-4-Amino-5-oxopentanoate. Reaction R04109 (hemA), as in step 2 of reaction sequence 4.
2. (S)-4-Amino-5-oxopentanoate => 5-Aminolevulinate. Reaction R02272 (hemL), as in step 3 of reaction sequence 4.
3. 5-Aminolevulinate => Porphobilinogen. Reaction R00036 (hemB), as in step 4 of reaction sequence 4.
4. Porphobilinogen => Hydroxymethylbilane. Reaction R00084 (hemC), as in step 5 of reaction sequence 4.
5. Hydroxymethylbilane => Uroporphyrinogen III. Reaction R03165 (hemD, cobA-hemD, hemDX), as in step 6 of reaction sequence 4.
6. Uroporphyrinogen III => Coproporphyrinogen III. Reaction R03197 (hemE), as in step 7 of reaction sequence 4.
7. Coproporphyrinogen III => Coproporphyrin III. Reaction R04178: Coproporphyrinogen III + 3 Oxygen <=> Coproporphyrin III + 3 Hydrogen peroxide [EC 1.3.3.15]. Catalysed by protoporphyrinogen/coproporphyrinogen III oxidase (PPOX, hemY, K00231).
8. Coproporphyrin III => Fe-coproporphyrin III. Reaction R11329: Fe-coproporphyrin III + 2 H+ <=> Coproporphyrin III + Fe2+ [EC 4.99.1.9]. Catalysed by protoporphyrin/coproporphyrin ferrochelatase (hemH, FECH, K01772).
9. Fe-coproporphyrin III => Heme. Reaction R11522: Fe-coproporphyrin III + 2 Hydrogen peroxide <=> Heme + 2 CO2 + 4 H2O [EC 1.3.98.5]. Catalysed by hydrogen peroxide-dependent heme synthase (hemQ, K00435); hydrogen peroxide-dependent heme synthase (chdC, hemQ, K25033).

Reaction sequence 12
1. GTP => 2,5-Diamino-6-(5-phospho-D-ribosylamino)pyrimidin-4(3H)-one. Reaction R00425 (ribA, ribBA), as in step 1 of reaction sequence 6.
2. 2,5-Diamino-6-(5-phospho-D-ribosylamino)pyrimidin-4(3H)-one => 2,5-Diamino-6-(5-phospho-D-ribitylamino)pyrimidin-4(3H)-one. Reaction R09375: 2,5-Diamino-6-(5-phospho-D-ribosylamino)pyrimidin-4(3H)-one + NADH + H+ <=> 2,5-Diamino-6-(5-phospho-D-ribitylamino)pyrimidin-4(3H)-one + NAD+ [EC 1.1.1.302]. Catalysed by 2,5-diamino-6-(ribosylamino)-4(3H)-pyrimidinone 5'-phosphate reductase (RIB7, arfC, K14654). Alternatively: Reaction R09376: 2,5-Diamino-6-(5-phospho-D-ribosylamino)pyrimidin-4(3H)-one + NADPH + H+ <=> 2,5-Diamino-6-(5-phospho-D-ribitylamino)pyrimidin-4(3H)-one + NADP+ [EC 1.1.1.302]. Catalysed by 2,5-diamino-6-(ribosylamino)-4(3H)-pyrimidinone 5'-phosphate reductase (RIB7, arfC, K14654).
3. 2,5-Diamino-6-(5-phospho-D-ribitylamino)pyrimidin-4(3H)-one => 5-Amino-6-(5'-phospho-D-ribitylamino)uracil. Reaction R09377: 2,5-Diamino-6-(5-phospho-D-ribitylamino)pyrimidin-4(3H)-one + H2O <=> 5-Amino-6-(5'-phospho-D-ribitylamino)uracil + Ammonia. Catalysed by tRNA pseudouridine32 synthase / 2,5-diamino-6-(5-phospho-D-ribitylamino)-pyrimidin-4(3H)-one deaminase (RIB2, PUS8, K14655).
4. 5-Amino-6-(5'-phospho-D-ribitylamino)uracil => 5-Amino-6-(1-D-ribitylamino)uracil. Reaction R07280 (FHY1, ybjI, yigB, 5-amino-6-(5-phospho-D-ribitylamino)uracil phosphatase, ycsE, PYRP2), as in step 4 of reaction sequence 6.
5. New starting compound: D-Ribulose 5-phosphate => L-3,4-Dihydroxybutan-2-one 4-phosphate. Reaction R07281 (ribB, ribBA), as in step 5 of reaction sequence 6.
6. 5-Amino-6-(1-D-ribitylamino)uracil + L-3,4-Dihydroxybutan-2-one 4-phosphate => 6,7-Dimethyl-8-(D-ribityl)lumazine. Reaction R04457 (ribH), as in step 6 of reaction sequence 6.
7. 6,7-Dimethyl-8-(D-ribityl)lumazine => Riboflavin. Reaction R00066 (ribE), as in step 7 of reaction sequence 6.
8. Riboflavin => FMN. Reaction R00549 (RFK, ribF, FHY), as in step 8 of reaction sequence 6.
9. FMN => FAD. Reaction R00161 (FLAD1, ribF, RIBF), as in step 9 of reaction sequence 6.

Reaction sequence 13
1. L-Tryptophan => L-Formylkynurenine. Reaction R00678: L-Tryptophan + Oxygen <=> L-Formylkynurenine [EC 1.13.11.11, 1.13.11.52]. Catalysed by tryptophan 2,3-dioxygenase (TDO2, kynA, K00453); indoleamine 2,3-dioxygenase (IDO, INDO, K00463).
2. L-Formylkynurenine => L-Kynurenine. Reaction R01959: L-Formylkynurenine + H2O <=> Formate + L-Kynurenine [EC 3.5.1.9]. Catalysed by arylformamidase (AFMID, K01432); arylformamidase (kynB, K07130); kynurenine formamidase (BNA7, K14263).
3. L-Kynurenine => 3-Hydroxy-L-kynurenine. Reaction R01960: L-Kynurenine + Oxygen + NADPH + H+ <=> 3-Hydroxy-L-kynurenine + NADP+ + H2O [EC 1.14.13.9]. Catalysed by kynurenine 3-monooxygenase (KMO, BNA4, K00486).
4. 3-Hydroxy-L-kynurenine => 3-Hydroxyanthranilate. Reaction R02668: 3-Hydroxy-L-kynurenine + H2O <=> 3-Hydroxyanthranilate + L-Alanine [EC 3.7.1.3]. Catalysed by kynureninase (KYNU, kynU, K01556).
5. 3-Hydroxyanthranilate => 2-Amino-3-carboxymuconate semialdehyde. Reaction R02665: 3-Hydroxyanthranilate + Oxygen <=> 2-Amino-3-carboxymuconate semialdehyde [EC 1.13.11.6]. Catalysed by 3-hydroxyanthranilate 3,4-dioxygenase (HAAO, K00452).
6. 2-Amino-3-carboxymuconate semialdehyde => Quinolinate. Reaction R04293: Quinolinate + H2O <=> 2-Amino-3-carboxymuconate semialdehyde. Non-enzymatic.
7. Quinolinate => Nicotinate D-ribonucleotide. Reaction R03348: Nicotinate D-ribonucleotide + Diphosphate + CO2 <=> Quinolinate + 5-Phospho-alpha-D-ribose 1-diphosphate [EC 2.4.2.19]. Catalysed by nicotinate-nucleotide pyrophosphorylase (carboxylating) (nadC, QPRT, K00767).
8. Nicotinate D-ribonucleotide => Deamino-NAD+. Reaction R03005: ATP + Nicotinate D-ribonucleotide <=> Diphosphate + Deamino-NAD+ [EC 2.7.7.1, 2.7.7.18]. Catalysed by nicotinate-nucleotide adenylyltransferase (nadD, K00969); nicotinamide mononucleotide adenylyltransferase (NMNAT, K06210).
9. Deamino-NAD+ => NAD+. Reaction R00189: ATP + Deamino-NAD+ + Ammonia <=> AMP + Diphosphate + NAD+ [EC 6.3.1.5, 6.3.5.1]. Catalysed by NAD+ synthase (nadE, K01916). Alternatively: Reaction R00257: ATP + Deamino-NAD+ + L-Glutamine + H2O <=> AMP + Diphosphate + NAD+ + L-Glutamate [EC 6.3.5.1]. Catalysed by NAD+ synthase (glutamine-hydrolysing) (NADSYN1, QNS1, K01950).

Reaction sequence 14
1. Sulfur-carrier protein => Adenylyl-[sulfur-carrier protein]. Reaction R07459 (thiF), as in step 1 of reaction sequence 7.
2. Adenylyl-[sulfur-carrier protein] => Thiocarboxy-[sulfur-carrier protein]. Reaction R07461 (thiI), as in step 2 of reaction sequence 7.
3. New starting compound: Glycine => Iminoglycine. Reaction R07463: Glycine + Oxygen <=> Iminoglycine + Hydrogen peroxide [EC 1.4.3.19]. Catalysed by glycine oxidase (thiO, K03153).
4. 1-Deoxy-D-xylulose 5-phosphate + Iminoglycine + Thiocarboxy-[sulfur-carrier protein] => 2-[(2R,5Z)-2-Carboxy-4-methylthiazol-5(2H)-ylidene]ethyl phosphate. Reaction R10247 (thiG), as in step 4 of reaction sequence 7.
5. 2-[(2R,5Z)-2-Carboxy-4-methylthiazol-5(2H)-ylidene]ethyl phosphate => 2-(2-Carboxy-4-methylthiazol-5-yl)ethyl phosphate. Reaction R09977 (tenI), as in step 5 of reaction sequence 7.
6. New starting compound: Aminoimidazole ribotide => 4-Amino-2-methyl-5-(phosphooxymethyl)pyrimidine. Reaction R03472 (thiC), as in step 6 of reaction sequence 7.
7. 4-Amino-2-methyl-5-(phosphooxymethyl)pyrimidine => 4-Amino-5-hydroxymethyl-2-methylpyrimidine diphosphate. Reaction R04509 (THI20, thiD, thiDE, thiDN), as in step 7 of reaction sequence 7.
8. 4-Amino-5-hydroxymethyl-2-methylpyrimidine diphosphate + 2-(2-Carboxy-4-methylthiazol-5-yl)ethyl phosphate => Thiamin monophosphate. Reaction R10712 (thiE, thiDE, THI6, thiDN, thiN), as in step 8 of reaction sequence 7.
9. Thiamin monophosphate => Thiamin diphosphate. Reaction R00617 (thiL), as in step 9 of reaction sequence 7.

Reaction sequence 15
1. 4-Hydroxybenzoate + all-trans-Polyprenyl diphosphate => 4-Hydroxy-3-polyprenylbenzoate. Reaction R05000 (ubiA, COQ2), as in step 2 of reaction sequence 9.
2. 4-Hydroxy-3-polyprenylbenzoate => 3,4-Dihydroxy-5-polyprenylbenzoate. Reaction R08770: 4-Hydroxy-3-polyprenylbenzoate + 2 Reduced [2Fe-2S] ferredoxin + Oxygen + 2 H+ <=> 3,4-Dihydroxy-5-polyprenylbenzoate + 2 Oxidized [2Fe-2S] ferredoxin + H2O [EC 1.14.15.45, 1.14.13.-]. Catalysed by 4-hydroxy-3-polyprenylbenzoate 5-hydroxylase / 2-methoxy-6-polyprenylphenol 4-hydroxylase (COQ6, K06126).
3. 3,4-Dihydroxy-5-polyprenylbenzoate => 3-Methoxy-4-hydroxy-5-polyprenylbenzoate. Reaction R08771: 3,4-Dihydroxy-5-polyprenylbenzoate + S-Adenosyl-L-methionine <=> 3-Methoxy-4-hydroxy-5-polyprenylbenzoate + S-Adenosyl-L-homocysteine [EC 2.1.1.114]. Catalysed by polyprenyldihydroxybenzoate methyltransferase / 3-demethylubiquinol 3-O-methyltransferase (COQ3, K00591).
4. 3-Methoxy-4-hydroxy-5-polyprenylbenzoate => 2-Polyprenyl-6-methoxyphenol. Reaction R08772: 3-Methoxy-4-hydroxy-5-polyprenylbenzoate <=> 2-Polyprenyl-6-methoxyphenol + CO2 [EC 4.1.1.130, 4.1.1.-]. Catalysed by 4-hydroxy-3-methoxy-5-polyprenylbenzoate decarboxylase (COQ4, K18586).
5. 2-Polyprenyl-6-methoxyphenol => 2-Methoxy-6-all-trans-polyprenyl-1,4-benzoquinol. Reaction R13426: 2-Polyprenyl-6-methoxyphenol + 2 Reduced [2Fe-2S] ferredoxin + Oxygen + 2 H+ <=> 2-Methoxy-6-all-trans-polyprenyl-1,4-benzoquinol + 2 Oxidized [2Fe-2S] ferredoxin + H2O [EC 1.14.15.46]. Catalysed by 4-hydroxy-3-polyprenylbenzoate 5-hydroxylase / 2-methoxy-6-polyprenylphenol 4-hydroxylase (COQ6, K06126).
6. 2-Methoxy-6-all-trans-polyprenyl-1,4-benzoquinol => 5-Methoxy-2-methyl-3-(all-trans-polyprenyl)benzene-1,4-diol. Reaction R09737 (ubiE, COQ5), as in step 7 of reaction sequence 9.
7. 5-Methoxy-2-methyl-3-(all-trans-polyprenyl)benzene-1,4-diol => 2-Polyprenyl-3-methyl-6-methoxy-1,4-benzoquinone. Reaction R13456: 5-Methoxy-2-methyl-3-(all-trans-polyprenyl)benzene-1,4-diol <=> 2-Polyprenyl-3-methyl-6-methoxy-1,4-benzoquinone + 2 H+ + 2 e-.
8. 2-Polyprenyl-3-methyl-6-methoxy-1,4-benzoquinone => 2-Polyprenyl-3-methyl-5-hydroxy-6-methoxy-1,4-benzoquinone. Reaction R13408: 2-Polyprenyl-3-methyl-6-methoxy-1,4-benzoquinone + NADH + Oxygen <=> 2-Polyprenyl-3-methyl-5-hydroxy-6-methoxy-1,4-benzoquinone + NAD+ + H2O [EC 1.14.13.253]. Catalysed by 3-demethoxyubiquinone 3-hydroxylase (NADH) (COQ7, K28034).
9. 2-Polyprenyl-3-methyl-5-hydroxy-6-methoxy-1,4-benzoquinone => Ubiquinone. Reaction R08781: 2-Polyprenyl-3-methyl-5-hydroxy-6-methoxy-1,4-benzoquinone + S-Adenosyl-L-methionine <=> Ubiquinone + S-Adenosyl-L-homocysteine [EC 2.1.1.64]. Catalysed by polyprenyldihydroxybenzoate methyltransferase / 3-demethylubiquinol 3-O-methyltransferase (COQ3, K00591).

Reaction sequence 16
1. D-Fructose 6-phosphate => D-Mannose 6-phosphate. Reaction R00772: D-Mannose 6-phosphate <=> D-Fructose 6-phosphate [EC 5.3.1.8]. Catalysed by mannose-6-phosphate isomerase (manA, MPI, K01809).
2. Reaction R01818: D-Mannose 6-phosphate <=> D-Mannose 1-phosphate [EC 5.4.2.8]. Catalysed by phosphomannomutase (PMM, K17497).
3. D-Mannose 1-phosphate => GDP-mannose. Reaction R00885: GTP + D-Mannose 1-phosphate <=> Diphosphate + GDP-mannose [EC 2.7.7.13]. Catalysed by mannose-1-phosphate guanylyltransferase (GMPP, K00966).
4. Reaction R00889: GDP-mannose <=> GDP-L-galactose [EC 5.1.3.18]. Catalysed by GDP-D-mannose 3', 5'-epimerase (GME, K10046).
5. GDP-L-galactose => beta-L-Galactose 1-phosphate. Reaction R07678: GDP-L-galactose + D-Mannose 1-phosphate <=> beta-L-Galactose 1-phosphate + GDP-mannose [EC 2.7.7.69]. Catalysed by GDP-L-galactose phosphorylase (VTC2_5, K14190).
6. beta-L-Galactose 1-phosphate => L-Galactose. Reaction R07674: beta-L-Galactose 1-phosphate + H2O <=> L-Galactose + Orthophosphate [EC 3.1.3.93]. Catalysed by inositol-phosphate phosphatase / L-galactose 1-phosphate phosphatase (VTC4, K10047).
7. L-Galactose => L-Galactono-1,4-lactone. Reaction R07675: L-Galactose + NAD+ <=> L-Galactono-1,4-lactone + NADH + H+ [EC 1.1.1.122, 1.1.1.316]. Catalysed by L-galactose dehydrogenase (GalDH, K17744).
8. L-Galactono-1,4-lactone => Ascorbate. Reaction R00640: L-Galactono-1,4-lactone + 2 Ferricytochrome c <=> Ascorbate + 2 Ferrocytochrome c + 2 H+ [EC 1.3.2.3]. Catalysed by L-galactono-1,4-lactone dehydrogenase (GLDH, K00225).

Reaction sequence 17
1. Glycine => 5-Aminolevulinate. Reaction R00830: Succinyl-CoA + Glycine <=> 5-Aminolevulinate + CoA + CO2 [EC 2.3.1.37]. Catalysed by 5-aminolevulinate synthase (ALAS, K00643).
2. 5-Aminolevulinate => Porphobilinogen. Reaction R00036 (hemB), as in step 4 of reaction sequence 4.
3. Porphobilinogen => Hydroxymethylbilane. Reaction R00084 (hemC), as in step 5 of reaction sequence 4.
4. Hydroxymethylbilane => Uroporphyrinogen III. Reaction R03165 (hemD, cobA-hemD, hemDX), as in step 6 of reaction sequence 4.
5. Uroporphyrinogen III => Coproporphyrinogen III. Reaction R03197 (hemE), as in step 7 of reaction sequence 4.
6. Coproporphyrinogen III => Protoporphyrinogen IX. Reaction R03220 (CPOX), as in step 8 of reaction sequence 4.
7. Protoporphyrinogen IX => Protoporphyrin. Reaction R03222 (PPOX), as in step 9 of reaction sequence 4.
8. Protoporphyrin => Heme. Reaction R00310 (hemH), as in step 10 of reaction sequence 4.

Reaction sequence 18
1. L-Glutamyl-tRNA(Glu) => (S)-4-Amino-5-oxopentanoate. Reaction R04109 (hemA), as in step 2 of reaction sequence 4.
2. (S)-4-Amino-5-oxopentanoate => 5-Aminolevulinate. Reaction R02272 (hemL), as in step 3 of reaction sequence 4.
3. 5-Aminolevulinate => Porphobilinogen. Reaction R00036 (hemB), as in step 4 of reaction sequence 4.
4. Porphobilinogen => Hydroxymethylbilane. Reaction R00084 (hemC), as in step 5 of reaction sequence 4.
5. Hydroxymethylbilane => Uroporphyrinogen III. Reaction R03165 (hemD, cobA-hemD, hemDX), as in step 6 of reaction sequence 4.
6. Uroporphyrinogen III => Precorrin 2. Reaction R03194 (MET1, cysG, cobA, hemX, cobA-hemD, hemDX), as in step 1 of reaction sequence 1.
7. Precorrin 2 => Sirohydrochlorin. Reaction R03947 (cysG, MET8, sirC), as in step 2 of reaction sequence 1.
8. Sirohydrochlorin => Siroheme. Reaction R02864: Siroheme + 2 H+ <=> Fe2+ + Sirohydrochlorin [EC 4.99.1.4]. Catalysed by uroporphyrin-III C-methyltransferase / precorrin-2 dehydrogenase / sirohydrochlorin ferrochelatase (cysG, K02302); precorrin-2 dehydrogenase / sirohydrochlorin ferrochelatase (MET8, K02304); sirohydrochlorin ferrochelatase (sirB, K03794).

Reaction sequence 19
1. GTP => 2,5-Diamino-6-(5-phospho-D-ribosylamino)pyrimidin-4(3H)-one. Reaction R00425 (ribA, ribBA), as in step 1 of reaction sequence 6.
2. 2,5-Diamino-6-(5-phospho-D-ribosylamino)pyrimidin-4(3H)-one => Dihydroneopterin phosphate. Reaction R11072: 2,5-Diamino-6-(5-phospho-D-ribosylamino)pyrimidin-4(3H)-one <=> Dihydroneopterin phosphate + H2O [EC 4.2.1.160]. Catalysed by 2,5-diamino-6-(5-phospho-D-ribosylamino)pyrimidin-4(3H)-one isomerase/dehydratase (trpF, K22100).
3. Dihydroneopterin phosphate => 7,8-Dihydroneopterin. Reaction R04621: 7,8-Dihydroneopterin + Orthophosphate <=> Dihydroneopterin phosphate + H2O [EC 3.6.1.-].
4. 7,8-Dihydroneopterin => 6-(Hydroxymethyl)-7,8-dihydropterin. Reaction R03504: 7,8-Dihydroneopterin <=> Glycolaldehyde + 6-(Hydroxymethyl)-7,8-dihydropterin [EC 4.1.2.25]. Catalysed by 7,8-dihydroneopterin aldolase/epimerase/oxygenase (folB, K01633); dihydroneopterin aldolase / 2-amino-4-hydroxy-6-hydroxymethyldihydropteridine diphosphokinase / dihydropteroate synthase (FOL1, K13939); dihydroneopterin aldolase / 2-amino-4-hydroxy-6-hydroxymethyldihydropteridine diphosphokinase (sulD, K13940).
5. 6-(Hydroxymethyl)-7,8-dihydropterin => 6-Hydroxymethyl-7,8-dihydropterin diphosphate. Reaction R03503: ATP + 6-(Hydroxymethyl)-7,8-dihydropterin <=> AMP + 6-Hydroxymethyl-7,8-dihydropterin diphosphate [EC 2.7.6.3]. Catalysed by 2-amino-4-hydroxy-6-hydroxymethyldihydropteridine diphosphokinase (folK, K00950); dihydroneopterin aldolase / 2-amino-4-hydroxy-6-hydroxymethyldihydropteridine diphosphokinase / dihydropteroate synthase (FOL1, K13939); dihydroneopterin aldolase / 2-amino-4-hydroxy-6-hydroxymethyldihydropteridine diphosphokinase (sulD, K13940); 2-amino-4-hydroxy-6-hydroxymethyldihydropteridine diphosphokinase / dihydropteroate synthase (folKP, K13941).
6. From the product of step 4: 6-(Hydroxymethyl)-7,8-dihydropterin => Dihydropteroate. Reaction R03066: 6-(Hydroxymethyl)-7,8-dihydropterin + 4-Aminobenzoate <=> Dihydropteroate + H2O [EC 2.5.1.15]. Catalysed by dihydropteroate synthase (folP, K00796); dihydroneopterin aldolase / 2-amino-4-hydroxy-6-hydroxymethyldihydropteridine diphosphokinase / dihydropteroate synthase (FOL1, K13939); 2-amino-4-hydroxy-6-hydroxymethyldihydropteridine diphosphokinase / dihydropteroate synthase (folKP, K13941).
7. From the product of step 5: 6-Hydroxymethyl-7,8-dihydropterin diphosphate => Dihydropteroate. Reaction R03067: 6-Hydroxymethyl-7,8-dihydropterin diphosphate + 4-Aminobenzoate <=> Diphosphate + Dihydropteroate [EC 2.5.1.15]. Catalysed by dihydropteroate synthase (folP, K00796); dihydroneopterin aldolase / 2-amino-4-hydroxy-6-hydroxymethyldihydropteridine diphosphokinase / dihydropteroate synthase (FOL1, K13939); 2-amino-4-hydroxy-6-hydroxymethyldihydropteridine diphosphokinase / dihydropteroate synthase (folKP, K13941).
8. Dihydropteroate => Dihydrofolate. Reaction R02237: ATP + Dihydropteroate + L-Glutamate <=> ADP + Orthophosphate + Dihydrofolate [EC 6.3.2.12, 6.3.2.17]. Catalysed by folylpolyglutamate synthase (FPGS, K01930); dihydrofolate synthase / folylpolyglutamate synthase (folC, K11754); dihydrofolate synthase (DHFS, K20457); dihydrofolate synthase / folylpolyglutamate synthase (folC2, K22099).
9. Dihydrofolate <=> Tetrahydrofolate. Reaction R00936: Tetrahydrofolate + NAD+ <=> Dihydrofolate + NADH + H+ [EC 1.5.1.3]. Catalysed by dihydrofolate reductase (DHFR, folA, K00287); dihydrofolate reductase / thymidylate synthase (DHFR-TS, K13998). Alternatively: Reaction R00939: Tetrahydrofolate + NADP+ <=> Dihydrofolate + NADPH + H+ [EC 1.5.1.3]. Catalysed by dihydrofolate reductase (DHFR, folA, K00287); dihydrofolate reductase / thymidylate synthase (DHFR-TS, K13998).

Reaction sequence 20
1. Chorismate <=> 4-Hydroxybenzoate. Reaction R01302 (ubiC, xanB2), as in step 1 of reaction sequence 9.
2. 4-Hydroxybenzoate + all-trans-Polyprenyl diphosphate => 4-Hydroxy-3-polyprenylbenzoate. Reaction R05000 (ubiA, COQ2), as in step 2 of reaction sequence 9.
3. 4-Hydroxy-3-polyprenylbenzoate => 2-Polyprenylphenol. Reaction R04985 (ubiD, ubiX), as in step 3 of reaction sequence 9.
4. 2-Polyprenylphenol => 2-Polyprenyl-6-hydroxyphenol. Reaction R13439: 2-Polyprenylphenol + Prephenate + Acceptor <=> 2-Polyprenyl-6-hydroxyphenol + Phenylpyruvate + CO2 + Reduced acceptor [EC 1.97.1.15]. Catalysed by 2-(all-trans-polyprenyl)phenol 6-hydroxylase (prephenate) UbiU (ubiU, K24844); 2-(all-trans-polyprenyl)phenol 6-hydroxylase (prephenate) UbiV (ubiV, K24845).
5. 2-Polyprenyl-6-hydroxyphenol => 2-Polyprenyl-6-methoxyphenol. Reaction R08769 (ubiG), as in step 5 of reaction sequence 9.
6. 2-Polyprenyl-6-methoxyphenol => 2-Methoxy-6-all-trans-polyprenyl-1,4-benzoquinol. Reaction R13440: 2-Polyprenyl-6-methoxyphenol + Prephenate + Acceptor <=> 2-Methoxy-6-all-trans-polyprenyl-1,4-benzoquinol + Phenylpyruvate + CO2 + Reduced acceptor [EC 1.97.1.15]. Catalysed by 2-(all-trans-polyprenyl)phenol 6-hydroxylase (prephenate) UbiU (ubiU, K24844); 2-(all-trans-polyprenyl)phenol 6-hydroxylase (prephenate) UbiV (ubiV, K24845).
7. 2-Methoxy-6-all-trans-polyprenyl-1,4-benzoquinol => 5-Methoxy-2-methyl-3-(all-trans-polyprenyl)benzene-1,4-diol. Reaction R09737 (ubiE, COQ5), as in step 7 of reaction sequence 9.
8. 5-Methoxy-2-methyl-3-(all-trans-polyprenyl)benzene-1,4-diol => 3-Demethylubiquinol. Reaction R13441: 5-Methoxy-2-methyl-3-(all-trans-polyprenyl)benzene-1,4-diol + Prephenate + Acceptor <=> 3-Demethylubiquinol + Phenylpyruvate + CO2 + Reduced acceptor [EC 1.97.1.15]. Catalysed by 2-(all-trans-polyprenyl)phenol 6-hydroxylase (prephenate) UbiU (ubiU, K24844); 2-(all-trans-polyprenyl)phenol 6-hydroxylase (prephenate) UbiV (ubiV, K24845).
9. 3-Demethylubiquinol => Ubiquinol. Reaction R12657 (ubiG), as in step 9 of reaction sequence 9.

Reaction sequence 21
1. D-Glucose 1-phosphate => UDP-glucose. Reaction R00289: UTP + D-Glucose 1-phosphate <=> Diphosphate + UDP-glucose [EC 2.7.7.64, 2.7.7.9]. Catalysed by UTP--glucose-1-phosphate uridylyltransferase (UGP2, galU, K00963).
2. UDP-glucose => UDP-glucuronate. Reaction R00286: UDP-glucose + H2O + 2 NAD+ <=> UDP-glucuronate + 2 NADH + 2 H+ [EC 1.1.1.22]. Catalysed by UDPglucose 6-dehydrogenase (UGDH, ugd, K00012).
3. UDP-glucuronate => beta-D-Glucuronoside. Reaction R01383: UDP-glucuronate + ROH <=> UDP + beta-D-Glucuronoside [EC 2.4.1.17]. Catalysed by glucuronosyltransferase (UGT, K00699).
4. beta-D-Glucuronoside => D-Glucuronate. Reaction R01478: H2O + beta-D-Glucuronoside <=> D-Glucuronate + Alcohol [EC 3.2.1.31]. Catalysed by beta-glucuronidase (uidA, GUSB, K01195).
5. D-Glucuronate => L-Gulonate. Reaction R01481: L-Gulonate + NADP+ <=> D-Glucuronate + NADPH + H+ [EC 1.1.1.19, 1.1.1.2]. Catalysed by alcohol dehydrogenase (NADP+) (AKR1A1, adh, K00002).
6. L-Gulonate => L-Gulono-1,4-lactone. Reaction R02933: L-Gulono-1,4-lactone + H2O <=> L-Gulonate [EC 3.1.1.17, 3.1.1.25]. Catalysed by gluconolactonase (gnl, RGN, K01053).
7. L-Gulono-1,4-lactone => Ascorbate. Reaction R03184: L-Gulono-1,4-lactone + Oxygen <=> L-xylo-Hexulonolactone + Hydrogen peroxide [EC 1.1.3.8]. Catalysed by L-gulonolactone oxidase (GULO, K00103). Then: Reaction R00647: Ascorbate <=> L-xylo-Hexulonolactone [EC 1.1.3.8]. Enzyme: L-gulonolactone oxidase. Alternatively: Reaction R10053: L-Gulono-1,4-lactone + Oxygen <=> Ascorbate + Hydrogen peroxide [EC 1.1.3.8]. Catalysed by L-gulonolactone oxidase (GULO, K00103).

Reaction sequence 22
1. D-Erythrose 4-phosphate <=> 4-Phospho-D-erythronate. Reaction R01825: D-Erythrose 4-phosphate + NAD+ + H2O <=> 4-Phospho-D-erythronate + NADH + H+ [EC 1.2.1.72]. Catalysed by D-erythrose 4-phosphate dehydrogenase (epd, K03472).
2. 4-Phospho-D-erythronate <=> 2-Oxo-3-hydroxy-4-phosphobutanoate. Reaction R04210: 4-Phospho-D-erythronate + NAD+ <=> 2-Oxo-3-hydroxy-4-phosphobutanoate + NADH + H+ [EC 1.1.1.290]. Catalysed by erythronate-4-phosphate dehydrogenase (pdxB, K03473).
3. 2-Oxo-3-hydroxy-4-phosphobutanoate <=> O-Phospho-4-hydroxy-L-threonine. Reaction R05085: O-Phospho-4-hydroxy-L-threonine + 2-Oxoglutarate <=> 2-Oxo-3-hydroxy-4-phosphobutanoate + L-Glutamate [EC 2.6.1.52]. Catalysed by phosphoserine aminotransferase (serC, PSAT1, K00831).
4. O-Phospho-4-hydroxy-L-threonine => 2-Amino-3-oxo-4-phosphonooxybutyrate. Reaction R05681: O-Phospho-4-hydroxy-L-threonine + NAD+ <=> 2-Amino-3-oxo-4-phosphonooxybutyrate + NADH + H+ [EC 1.1.1.262]. Catalysed by 4-hydroxythreonine-4-phosphate dehydrogenase (pdxA, K00097).
5. 2-Amino-3-oxo-4-phosphonooxybutyrate => 3-Amino-2-oxopropyl phosphate. Reaction R07406: 2-Amino-3-oxo-4-phosphonooxybutyrate <=> 3-Amino-2-oxopropyl phosphate + CO2 [EC 1.1.1.262]. Catalysed by 4-hydroxythreonine-4-phosphate dehydrogenase (pdxA, K00097).
6. 3-Amino-2-oxopropyl phosphate => Pyridoxine phosphate. Reaction R05838: 3-Amino-2-oxopropyl phosphate + 1-Deoxy-D-xylulose 5-phosphate <=> Pyridoxine phosphate + Orthophosphate + 2 H2O [EC 2.6.99.2]. Catalysed by pyridoxine 5-phosphate synthase (pdxJ, K03474).
7. Pyridoxine phosphate => Pyridoxal phosphate. Reaction R00278: Pyridoxine phosphate + Oxygen <=> Hydrogen peroxide + Pyridoxal phosphate [EC 1.4.3.5]. Catalysed by pyridoxamine 5'-phosphate oxidase (pdxH, PNPO, K00275).

Reaction sequence 23
1. 3-Methyl-2-oxobutanoic acid => 2-Dehydropantoate. Reaction R01226: 5,10-Methylenetetrahydrofolate + 3-Methyl-2-oxobutanoic acid + H2O <=> Tetrahydrofolate + 2-Dehydropantoate [EC 2.1.2.11]. Catalysed by 3-methyl-2-oxobutanoate hydroxymethyltransferase (panB, K00606).
2. 2-Dehydropantoate => (R)-Pantoate. Reaction R02472: (R)-Pantoate + NADP+ <=> 2-Dehydropantoate + NADPH + H+ [EC 1.1.1.169]. Catalysed by 2-dehydropantoate 2-reductase (panE, apbA, K00077).
3. (R)-Pantoate => (R)-4-Phosphopantoate. Reaction R09378: ATP + (R)-Pantoate <=> ADP + (R)-4-Phosphopantoate [EC 2.7.1.169]. Catalysed by pantoate kinase (pok, K06982).
4. (R)-4-Phosphopantoate => D-4'-Phosphopantothenate. Reaction R09379: ATP + (R)-4-Phosphopantoate + beta-Alanine <=> AMP + Diphosphate + D-4'-Phosphopantothenate [EC 6.3.2.36]. Catalysed by 4-phosphopantoate---beta-alanine ligase (pps, K09722).
5. D-4'-Phosphopantothenate => (R)-4'-Phosphopantothenoyl-L-cysteine. Reaction R04231: CTP + D-4'-Phosphopantothenate + L-Cysteine <=> CMP + Diphosphate + (R)-4'-Phosphopantothenoyl-L-cysteine [EC 6.3.2.5]. Catalysed by phosphopantothenoylcysteine decarboxylase / phosphopantothenate---cysteine ligase (coaBC, dfp, K13038); phosphopantothenate---cysteine ligase (CTP) (coaB, K21977).
6. (R)-4'-Phosphopantothenoyl-L-cysteine => Pantetheine 4'-phosphate. Reaction R03269: (R)-4'-Phosphopantothenoyl-L-cysteine <=> Pantetheine 4'-phosphate + CO2 [EC 4.1.1.36]. Catalysed by phosphopantothenoylcysteine decarboxylase (PPCDC, coaC, K01598); phosphopantothenoylcysteine decarboxylase / phosphopantothenate---cysteine ligase (coaBC, dfp, K13038).
7. Pantetheine 4'-phosphate => Dephospho-CoA. Reaction R03035: ATP + Pantetheine 4'-phosphate <=> Diphosphate + Dephospho-CoA [EC 2.7.7.3]. Catalysed by pantetheine-phosphate adenylyltransferase (coaD, kdtB, K00954); pantetheine-phosphate adenylyltransferase (K02201); phosphopantetheine adenylyltransferase / dephospho-CoA kinase (COASY, K02318).
8. Dephospho-CoA => CoA. Reaction R12608: GTP + Dephospho-CoA <=> GDP + CoA [EC 2.7.1.237, 2.7.1.-]. Catalysed by GTP-dependent dephospho-CoA kinase (dpck, K09735).

Reaction sequence 24
1. Glycine + NAD+ => ADP-5-ethyl-4-methylthiazole-2-carboxylate. Reaction R10685: NAD+ + Glycine + [Protein]-L-cysteine <=> ADP-5-ethyl-4-methylthiazole-2-carboxylate + Nicotinamide + [Protein]-dehydroalanine + 3 H2O [EC 2.4.2.60]. Catalysed by cysteine-dependent adenosine diphosphate thiazole synthase (THI4, THI1, K03146).
2. ADP-5-ethyl-4-methylthiazole-2-carboxylate => 2-(2-Carboxy-4-methylthiazol-5-yl)ethyl phosphate. Reaction R10711: ADP-5-ethyl-4-methylthiazole-2-carboxylate + H2O <=> 2-(2-Carboxy-4-methylthiazol-5-yl)ethyl phosphate + AMP.
3. New starting compound: Aminoimidazole ribotide => 4-Amino-2-methyl-5-(phosphooxymethyl)pyrimidine. Reaction R03472 (thiC), as in step 6 of reaction sequence 7.
4. 4-Amino-2-methyl-5-(phosphooxymethyl)pyrimidine => 4-Amino-5-hydroxymethyl-2-methylpyrimidine diphosphate. Reaction R04509 (THI20, thiD, thiDE, thiDN), as in step 7 of reaction sequence 7.
5. 4-Amino-5-hydroxymethyl-2-methylpyrimidine diphosphate + 2-(2-Carboxy-4-methylthiazol-5-yl)ethyl phosphate => Thiamin monophosphate. Reaction R10712 (thiE, thiDE, THI6, thiDN, thiN), as in step 8 of reaction sequence 7.
6. Thiamin monophosphate => Thiamine. Reaction R02135: Thiamin monophosphate + H2O <=> Thiamine + Orthophosphate [EC 3.1.3.1, 3.1.3.100, 3.1.3.2]. Catalysed by alkaline phosphatase (ALP, phoA, K01077); thiamine phosphate phosphatase / amino-HMP aminohydrolase (TH2, K22911).
7. Thiamine => Thiamin diphosphate. Reaction R00619: ATP + Thiamine <=> AMP + Thiamin diphosphate [EC 2.7.6.2]. Catalysed by thiamine pyrophosphokinase (thiN, TPK1, K00949).

Reaction sequence 25
1. Glycine + NAD+ => ADP-5-ethyl-4-methylthiazole-2-carboxylate. Reaction R10685 (THI4), as in step 1 of reaction sequence 24.

This pathway is Biosynthesis of cofactors.
KEGG reference pathway map01240
